Organism: Bos taurus
Type: enzyme
General function: Involved in hydrogen ion transmembrane transporter acti
Specific function: Vacuolar ATPase is responsible for acidifying a variety of intracellular compartments in eukaryotic cells.

Associated metabolites:
Hydrogen

Protein: V-type proton ATPase subunit e 2 (gene ATP6V0E2, UniProt Q2KIB5, BMDBP00782)